# CEACAM21
Organism: Homo sapiens
Identifier: Q3KPI0
Protein name: Cell adhesion molecule CEACAM21

Regulation collected from pathway and interaction resources:
LILRB1 (Leukocyte immunoglobulin-like receptor subfamily B member 1) acts on CEACAM21 [Cellinker, Wojtowicz2020; PMID 32822567]
FOXP3 (Forkhead box protein P3) regulates transcription of CEACAM21 [HTRIdb; PMID 20554955]

Intercellular roles and location: adhesion, cell adhesion, cell surface, extracellular, plasma membrane, plasma membrane transmembrane, transmembrane, transmembrane predicted